Myelophil
Mus musculus, Comparative Toxicogenomics Database, MeSH C530779

Myelophil results in increased expression of mRNA:
- Il3 (PMID 18416457)
